Pathway: tRNA-queuosine biosynthesis
Organism: Roseiflexus sp. (strain RS-1)

Class: tRNA modification

Member: Queuine tRNA-ribosyltransferase, gene tgt (RoseRS_1302), UniProt A5USV3, EC 2.4.2.29
  7-aminomethyl-7-carbaguanine + guanosine(34) in tRNA = 7-aminomethyl-7-carbaguanosine(34) in tRNA + guanine [RHEA:24104]
  Cofactors: Zn(2+)
  Evidence for the pathway: by sequence model
